Etv5: innate immunity interactions
Curated in InnateDB. Organism: Mus musculus.

- Etv5 interacts with Il17a (physical association; Etv5 dna, Il17a dna). chromatin immunoprecipitation assay, T-helper 17 cell, spleen, PMID 24486067
- Etv5 interacts with Il17f (physical association; Etv5 dna, Il17f dna). chromatin immunoprecipitation assay, T-helper 17 cell, spleen, PMID 24486067
- Stat3 interacts with Etv5 (physical association; Etv5 dna). chromatin immunoprecipitation assay, T-helper 17 cell, spleen, PMID 24486067